GINsim logical model, repository sybila/biodivine-boolean-models: New-Final-Model

The CORE network of OCT4 and SOX2 after forming the complex will activate the NANOG and core will be maintained. the architecture of the OSN network should be refined to omit Nanog influence on OS expression and incorporate not positive but negative Nanog autoregulation.


Species
- bFGF: levels 0-1; fixed. bFGF activates the PI3K pathway
- IGF1: levels 0-1; fixed. IGF1 which is secreted by the leydig cells will bind to the IGF1R receptor to acrtivate the PI3K pathway which maintains the pluripotency of GSCs by IGF1 depenedent pathway
- Retinol: levels 0-1; fixed. Retinol Promotes self Renewal of mGSCs and maintains pluripotency of mGSCs and it is used as a input to the model.
- LIF: levels 0-1; fixed. LIF signalling showing its impotance in maintenance of pluripotency by actvating the STAT3 and PI3K which activated the genes responsible for cell survival and self renewal.
- GDNF: levels 0-1; fixed. GDNF binds to GFRalpha1 to activate the PI3K and  SFK pathway to activate the pluripotency related genes like TBX3 and ETV5 etc which play a major role in the pluripotency of maGSCs.
- BMP4: levels 0-1; fixed. BMP4 pathway for PGC specification. BMP4 (or BMP2) binds to a type I and II receptor complex to phosphorylate SMAD1/5. The phosphorylated SMAD1/5 dimerizes with SMAD4 and translocates to the nucleus.  PRDM14 is activated and TFAP2C is also activated to upregulated the pluripotent genes and and germline associated genes .
- TGFB: levels 0-1; fixed. TGF-β signaling in GSCs compared with ESCs, play a pivotal role in preventing MET in GSCs, thereby inhibiting their reprogramming to pluripotency
- OCT4: levels 0-1. The CORE network of OCT4 and SOX2 after forming the complex will activate the NANOG and core will be maintained. the architecture of the OSN network should be refined to omit Nanog influence on OS expression and incorporate not positive but negative Nanog autoregulation.
- SOX2: levels 0-1. The CORE network of OCT4 and SOX2 after forming the complex will activate the NANOG and core will be maintained. the architecture of the OSN network should be refined to omit Nanog influence on OS expression and incorporate not positive but negative Nanog autoregulation.
- OCT4SOX2: levels 0-1. The CORE network of OCT4 and SOX2 after forming the complex will activate the NANOG and core will be maintained. the architecture of the OSN network should be refined to omit Nanog influence on OS expression and incorporate not positive but negative Nanog autoregulation.
- NANOG: levels 0-1. The CORE network of OCT4 and SOX2 after forming the complex will activate the NANOG and core will be maintained. the architecture of the OSN network should be refined to omit Nanog influence on OS expression and incorporate not positive but negative Nanog autoregulation.
- TET1: levels 0-1. Tet1 modified mGSCs had better self-renewal and proliferation ability than wild-type mGSCs, mTet1 could also up-regulate JMJD3 to decrease H3K27me3, which also showed to suppress the MEK-ERK pathway.
- LIN28a: levels 0-1. Lin28a gene regulatory regions may be under the direct control of the core pluripotency factors Oct4 and Sox2 (You et al., 2011). This and related findings point to a downstream position of Lin28a relative to Oct4 and other core pluripotency factors in the regulatory hierarchy Early studies showed that Lin28a serves as a marker of Germline stem cells  and promotes the proliferation capacity of mouse SSCs.
- PI3K: levels 0-1. LIF signalling showing its impotance in maintenance of pluripotency by actvating the STAT3 and PI3K which activated the genes responsible for cell survival and self renewal.
- STAT3: levels 0-1. LIF signalling also activates the STAT3 and STAT3 also activaes the KLF4
- KLF4: levels 0-1. LIF signalling also activates the STAT3 and STAT3 also activaes the KLF4  Klf4 activates multiple epithelial genes including  E-cadherin  protein wich includes CDH1 and its knockdown impairs reprogramming and effects the MET
- AKT: levels 0-1. AKT activates the TBX3 and TBX3 activates the NANOG
- SFK: levels 0-1. GDNF binds to GFRalpha1 to activate the PI3K and  SFK pathway to activate the pluripotency related genes like TBX3 and ETV5 etc which play a major role in the pluripotency of maGSCs.
- ETV5: levels 0-1. GDNF binds to GFRalpha1 to activate the PI3K and  SFK pathway to activate the pluripotency related genes like TBX3 and ETV5 etc which play a major role in the pluripotency of maGSCs. ETV5 promotes MET
- cell: symbol TBX3; levels 0-1. AKT activates the TBX3 and TBX3 activates the NANOG
- SMAD1_5: levels 0-1. SMAD1_5 is activated by BMP4
- SMAD3: levels 0-1. TGFB activates SAMD3
- CDH1: levels 0-2. GSCs have moderate to no detectable CDH1 expression. During prolonged culturing rare, transitional GSCs emerge with higher CDH1, reflecting an initiation of MET. Additional known and unknown factors  further drive reprogramming of MET transitional colonies to a fully epigenetically reprogrammed state of pluripotency. OCT4  upreguates the CDH1
- SMAD1_5_4: levels 0-1. BMP4 pathway for PGC specification. BMP4 (or BMP2) binds to a type I and II receptor complex to phosphorylate SMAD1/5. The phosphorylated SMAD1/5 dimerizes with SMAD4 and translocates to the nucleus.  PRDM14 is activated and TFAP2C is also activated to upregulated the pluripotent genes and and germline associated genes .
- PRDM14: levels 0-1. BMP4 pathway for PGC specification. BMP4 (or BMP2) binds to a type I and II receptor complex to phosphorylate SMAD1/5. The phosphorylated SMAD1/5 dimerizes with SMAD4 and translocates to the nucleus.  PRDM14 is activated and TFAP2C is also activated to upregulated the pluripotent genes and and germline associated genes .
- TFAP2C: levels 0-1. BMP4 pathway for PGC specification. BMP4 (or BMP2) binds to a type I and II receptor complex to phosphorylate SMAD1/5. The phosphorylated SMAD1/5 dimerizes with SMAD4 and translocates to the nucleus.  PRDM14 is activated and TFAP2C is also activated to upregulated the pluripotent genes and and germline associated genes .
- DMRT1: levels 0-1. DMRT1 is gulates the pluripotency of germ line stem cells it causes the hypomethylation in the promoters
- EZH2: levels 0-1. EZH2 is involved in self renewal mechanism of the germ line stem cells and also can be used as a marker for GSCs
- MET: levels 0-1

Logical rules
- OCT4: level 1 if KLF4 or OCT4SOX2; otherwise 0
   inputs: KLF4 (activates), OCT4SOX2 (activates)
   PMID 29596533
- SOX2: level 1 if PRDM14 or (OCT4SOX2 and not DMRT1); otherwise 0
   inputs: DMRT1 (inhibits), OCT4SOX2 (activates), PRDM14 (activates)
   PMID 29596533
- OCT4SOX2: level 1 if SOX2 and OCT4; otherwise 0
   inputs: SOX2 (activates), OCT4 (activates)
   PMID 29596533
- NANOG: level 1 if SMAD1_5 or TBX3 or OCT4SOX2 or (KLF4 and not NANOG and not EZH2); otherwise 0
   inputs: KLF4 (activates), NANOG (inhibits), EZH2 (inhibits), OCT4SOX2 (activates), SMAD1_5 (activates), cell (activates)
   PMID 29596533
- TET1: level 1 if OCT4 or NANOG; otherwise 0
   inputs: NANOG (activates), OCT4 (activates)
   PMID 27857213
- LIN28a: level 1 if SOX2; otherwise 0
   inputs: SOX2 (activates)
   PMID 29727814, PMID 27941834
- PI3K: level 1 if LIF or GDNF; otherwise 0
   inputs: LIF (activates), Retinol (activates), bFGF (activates), GDNF (activates), IGF1 (activates)
   PMID 27127728, PMID 25657085
- STAT3: level 1 if LIF; otherwise 0
   inputs: LIF (activates)
   PMID 27127728
- KLF4: level 1 if TFAP2C or STAT3; otherwise 0
   inputs: TFAP2C (activates), STAT3 (activates)
   PMID 27127728, PMID 20621050
- AKT: level 1 if PI3K; otherwise 0
   inputs: PI3K (activates)
   PMID 27127728
- SFK: level 1 if GDNF; otherwise 0
   inputs: GDNF (activates)
   PMID 25657085
- ETV5: level 1 if SFK or OCT4 or SOX2 or NANOG; otherwise 0
   inputs: NANOG (activates), SFK (activates), SOX2 (activates), PRDM14 (activates), OCT4 (activates)
   PMID 25657085, PMID 29445086
- cell: level 1 if AKT; otherwise 0
   inputs: AKT (activates)
   PMID 25595304
- SMAD1_5: level 1 if BMP4; otherwise 0
   inputs: BMP4 (activates)
   PMID 29727814
- SMAD3: level 1 if TGFB; otherwise 0
   inputs: TGFB (activates)
   PMID 28065642
- CDH1: level 2 if (OCT4 or KLF4) and not SMAD3; level 1 if (OCT4 or KLF4) and SMAD3; otherwise 0
   inputs: KLF4 (activates), SMAD3 (inhibits), OCT4 (activates)
   PMID 28065642
- SMAD1_5_4: level 1 if SMAD1_5; otherwise 0
   inputs: SMAD1_5 (activates)
   PMID 29727814
- PRDM14: level 1 if SMAD1_5_4 or STAT3; otherwise 0
   inputs: SMAD1_5_4 (activates), STAT3 (activates)
   PMID 29727814
- TFAP2C: level 1 if PRDM14; otherwise 0
   inputs: PRDM14 (activates)
   PMID 29727814
- DMRT1: level 1 if not (OCT4 or TFAP2C or SOX2); otherwise 0
   inputs: TFAP2C (inhibits), SOX2 (inhibits), OCT4 (inhibits)
   PMID 24029916
- EZH2: level 1 if not OCT4 or not SOX2; otherwise 0
   inputs: SOX2 (inhibits), OCT4 (inhibits)
   PMID 25352495
- MET: level 1 if ETV5 or CDH1; otherwise 0
   inputs: ETV5 (activates), CDH1 (activates)